Caption: Pathway of tryptophan hydroxylase 2 from KEGG. The red highlighted is the metabolic pathway of this gene29
Paper: In silico investigation of ketamine and methylphenidate drug-drug conjugate for MDD and ADHD treatment using MD simulations and MMGBSA. Beenish Asrar, et al. Sci Rep. 2025;15(NA). PMC12238371, F6
Pathway figure: Tryptophan hydroxylase 2 from KEGG
